MNXR144514: reaction in the MetaNetX namespace

Reaction: diphosphate + 2-cis-(+)-abscisate = (2E,6E)-farnesyl diphosphate
Not balanced or not checked.
Compounds:
- diphosphate (MNXM11; chebi:33019), HO7P2, charge -3, SMILES [H]OP(=O)([O-])OP(=O)([O-])[O-]
- 2-cis-(+)-abscisate (MNXM725931; chebi:37569), C15H19O4, charge -1, SMILES CC1=CC(=O)CC(C)(C)[C@@]1(O)/C=C/C(C)=C\C(=O)[O-]
- (2E,6E)-farnesyl diphosphate (MNXM1363833; chebi:175763), C15H25O7P2, charge -3, SMILES CC(C)=CCC/C(C)=C/CC/C(C)=C/COP(=O)([O-])OP(=O)([O-])[O-]

The same reaction in each source database:
- ModelSEED rxn01659: Farnesyldiphosphate = PPi + (-)-ABA
